Regulon: HrcA regulon
Organism: Thermosipho africanus TCF52B
Source: RegPrecise 3
Regulator type: Transcription factor
Regulation mode: repressor
Size: 8 genes in 4 operons
Method: comparative genomics reconstruction; positions are relative to the first gene's start codon
Biological process: Heat shock response
Effector: Heat shock
Regulator family: HrcA
Regulator locus tag: THA_306
Regulog: HrcA - Thermotogales

Regulated operons:
- clpA. Site: TTATCAGTCTAAATATATGACTGATAA at -54 (score 6.6). Genes: clpA (THA_711): Chaperone protein.
- groS-groL. Site: TTAGCAGTCAATGAATTAGAGTGACAA at -53 (score 5.9). Genes: groS (THA_270): GroES chaperonin; groL (THA_269): GroEL chaperonin.
- dnaK-hsp20. Sites: ATAACAAACTTATGTAACAATTGCTAT at -159 (score 5.2); TTATCACTCTTGACAAAAGACTGCTAA at -59 (score 6.3). Genes: dnaK (THA_1433): Chaperone Hsp70; hsp20 (THA_1432): Chaperone Hsp20.
- hrcA-grpE-dnaJ. Site: TTATCAGACAAGGATAAAGAGTGATAA at -28 (score 5.8). Genes: hrcA (THA_306): Heat shock response regulator, HrcA family; grpE (THA_305): Heat shock protein; dnaJ (THA_304): Chaperone Hsp40.
